Adenosylmethionine-8-amino-7-oxononanoate aminotransferase (BIO3, YNR058W, UniProt P50277); also called 7,8-diamino-pelargonic acid aminotransferase, DAPA AT, DAPA aminotransferase, Diaminopelargonic acid synthase

Organism: Saccharomyces cerevisiae S288C
EC: 2.6.1.62
General function: Involved in transaminase activity
Specific function: Catalyzes the transfer of the alpha-amino group from S- adenosyl-L-methionine (SAM) to 7-keto-8-aminopelargonic acid (KAPA) to form 7,8-diaminopelargonic acid (DAPA). It is the only animotransferase known to utilize SAM as an amino donor

Pathways:
Biotin Biosynthesis (PW002380); Biotin metabolism (ec00780)

Reactions:
8-Amino-7-oxononanoic acid + S-Adenosyl-L-methionine <=> Diaminopimelic acid + S-adenosyl-4-methylthio-2-oxobutanoate
8-Amino-7-oxononanoic acid + S-Adenosylmethionine <=> S-adenosyl-4-methylthio-2-oxobutanoic acid + 7,8-diaminononanoic acid

Metabolites:
7,8-diaminononanoic acid; S-adenosyl-4-methylthio-2-oxobutanoic acid; S-Adenosylmethionine; S-Adenosyl-L-methionine; 8-Amino-7-oxononanoic acid; S-adenosyl-4-methylthio-2-oxobutanoate; Diaminopimelic acid

Gene Ontology:
Function: adenosylmethionine-8-amino-7-oxononanoate transaminase activity; catalytic activity; transferase activity; binding; transferase activity, transferring nitrogenous groups; transaminase activity; cofactor binding; pyridoxal phosphate binding
Process: biotin metabolic process; biotin biosynthetic process; metabolic process; small molecule metabolic process; vitamin metabolic process; water-soluble vitamin metabolic process

References:
PMID 10333520, PMID 16269718, PMID 9169873